Protein lipoylation via endogenous pathway in Shewanella denitrificans (strain OS217 / ATCC BAA-1090 / DSM 15013)

Class: Protein modification

Sub-pathway: protein N(6)-(lipoyl)lysine from octanoyl-[acyl-carrier-protein]
Step 1 of 2: Octanoyltransferase, gene lipB (Sden_0868), UniProt Q12QX0, EC 2.3.1.181
  octanoyl-[ACP] + L-lysyl-[protein] = N(6)-octanoyl-L-lysyl-[protein] + holo-[ACP] + H(+) [RHEA:17665]
  Location: Cytoplasm
  Evidence for the pathway: by sequence model
Step 2 of 2: Lipoyl synthase, gene lipA (Sden_0867), UniProt Q12QX1, EC 2.8.1.8
  [[Fe-S] cluster scaffold protein carrying a second [4Fe-4S](2+) cluster] + N(6)-octanoyl-L-lysyl-[protein] + 2 oxidized [2Fe-2S]-[ferredoxin] + 2 S-adenosyl-L-methionine + 4 H(+) = [[Fe-S] cluster scaffold protein] + N(6)-[(R)-dihydrolipoyl]-L-lysyl-[protein] + 4 Fe(3+) + 2 hydrogen sulfide + 2 5'-deoxyadenosine + 2 L-methionine + 2 reduced [2Fe-2S]-[ferredoxin] [RHEA:16585]
  Cofactors: [4Fe-4S] cluster
  Location: Cytoplasm
  Evidence for the pathway: by sequence model
